Possible Homo sapiens genes, matched automatically to the figure's text: STAT3, VEGFA, IL10, IL11, OSM

Caption: Associations between CCA, TAMs and TANs. CCA can produce IL-6 and TGF-β to activate TAMs. In response, TAMs release IL-10 to activate the STAT3 pathway and enhance the migration and invasion of the tumor cells. Moreover, activated TAMs contribute to tumor angiogenesis by producing VEGF-A, angiopoietin, IL-8, COX-2 and iNOS. CCA cells express certain Wnt ligands, which assemble and activate TAMs. These TAMs, in turn, secrete Wnt, thereby stimulating the Wnt/β-catenin pathway, ultimately resulting in increased tumor cell proliferation. TANs release a variety of growth factors, enzymes and cytokines that collectively enhance tumor growth. CCA express ENA-78 to recruit TANs. Furthermore, the interaction between TANs and TAMs induces the production of OSM by TANs and IL-11 by TAMs, which leads to increased tumor cell proliferation and invasion via STAT3 pathway. CCA, cholangiocarcinoma; TAMs, tumor-associated macrophages; TANs, tumor-associated neutrophils; VEGF, vascular endothelial growth factor; COX-2, cyclooxygenase 2; iNOS, inducible nitric oxide synthase; ENA-78, epithelial-derived neutrophil-activating peptide-78; OSM, oncostatin M.
Paper: Tumor immune microenvironment and the current immunotherapy of cholangiocarcinoma (Review). Siqi Yang, et al. Int J Oncol. 2023 Dec;63(6). PMC10631767, F2
Pathway figure: Associations between CCA, TAMs and TANs
